M6A regulatory proteins play a role in the onset and progression of eye diseases
N6-methyladenosine: a key regulator in ocular disease mechanisms and treatment. Yumeng Lin, et al. Cell Death Discov. 2026;12(NA). PMC12808717, F3

A Key regulatory factors of m6A modification in different ocular cell types and related diseases. This includes the expression and function of m6A methyltransferases (METTL3, METTL14), demethylases (FTO, ALKBH5), and reader proteins (YTHDF1, YTHDF2, IGF2BP1) in retinal ganglion cells (glaucoma, optic neuritis), endotheliocyte (diabetic retinopathy, age-related macular degeneration, retinopathy of prematurity), microglia (glaucoma, diabetic retinopathy, uveitis), and RPE cells (diabetic retinopathy, retinitis pigmentosa, age-related maculardegeneration). B Molecular regulatory pathways of m6A modification in the ocular microenvironment. a FTO regulates COX10mRNA, affecting ATP production; METTL3 participates in the autophagy process by regulating Beclin1 mRNA. b METTL3/YTHDF1/YTHDF2 and FTO respectively regulate VEGF-A and Nrf pathways, influencing angiogenesis and oxidative stress. c METTL3 mediates inflammatory factors TNF-α/IL-6, and METTL14 is associated with iNOS mRNA expression, participating inneurotoxic responses. d ALKBH5 and YTHDF2 regulate RPE65 and TFEB mRNA, affecting retinol metabolism and mitochondrialfunction; METTL3/YTHDF1 regulate p16INK4a expression, participating in the cell cycle process

Candidate Homo sapiens genes, from OCR of the figure and alias matching: YTHDF2, YTHDF1, IGF2BP1, FTO, ALKBH5, RPE, METTL14, COX10, GAP43, VEGFA, SOD2, TNF, IL6, RPE65, TFEB, TREM2
